Complex: AIM2 inflammasome
Organism: Homo sapiens
Complex Portal accession: CPX-4142
Also called: CASP1-AIM2 inflammasome

A pro-inflammatory thiol protease complex that is activated by direct binding to cytosolic dsDNA, which may be encountered during pathogenic and viral infection or can be released upon loss of nuclear envelope integrity. It requires a dsDNA of at least 80base pairs for optimal activation. Primarily acts in monocytes and macrophages. Activating platform for Caspase-1 (CPX-952) through proximity-induced self-cleavage in an ATP-dependent reaction. Activated Caspase-1 cleaves interleukins 1beta (IL1B, P01584) and IL18 (Q14116) releasing the mature cytokines which are involved in a variety of inflammatory processes and is also involved in pyroptosis of macrophages, a special case of cell death, associated with infection by intracellular pathogens where it cleaves GSDMD (P57764). It belongs to the family of Inflammasomes that includes NLRP1 inflammasome (CPX-4082), NLRP3 inflammasome (CPX-4141), NLRC4 inflammasome (CPX-4144) and Pyrin inflammasome (CPX-4143). AIM2 acts as a tumor suppressor.

Properties: The AIM2 inflammasome is a multimeric protein complex that typically comprises nucleator (AIM2), adaptor (PYCARD/ASC), and effector (zymogen procaspase-1) subunits. AIM2 binds dsDNA of viral and bacterial origin through its HIN-200 domain. This event leads to the release of a free pyrin domain (PYD) that recruits the PYD domain of the subunit PYCARD (ASC). This causes PYCARD (ASC) to convert to a prion-like form and generate long PYCARD (ASC) filaments (or specks) that are crucial to inflammasome activation. Pro-caspase-1 then interacts with PYCARD (ASC) through CARD-CARD interactions and forms its own prion-like filaments that branch off of the PYCARD (ASC) filaments. The complex has a ring-like organization.

Gene Ontology: AIM2 inflammasome complex (GO:0097169); defense response to virus (GO:0051607); cytoplasm (GO:0005737); positive regulation of interleukin-1 beta production (GO:0032731); positive regulation of inflammatory response (GO:0050729); double-stranded DNA binding (GO:0003690); pyroptosis (GO:0070269); cysteine-type endopeptidase activity (GO:0004197); endopeptidase activator activity (GO:0061133); pattern recognition receptor signaling pathway (GO:0002221)

Components:
1. AIM2 (Interferon-inducible protein AIM2, UniProt O14862)
2. CASP1 (Caspase-1, UniProt P29466)
3. PYCARD (Apoptosis-associated speck-like protein containing a CARD, UniProt Q9ULZ3)

Disease: Cancer [MONDO:0004992]: A tumor composed of atypical neoplastic, often pleomorphic cells that invade other tissues. Malignant neoplasms often metastasize to distant anatomic sites and may recur after excision. The most common malignant neoplasms are carcinomas (adenocarcinomas or squamous cell carcinomas), Hodgkin and non-Hodgkin lymphomas, leukemias, melanomas, and sarcomas.
EC: 3.4.22.36
Reactome: R-HSA-874100
PDB structures: 1ice, 1rwm, 1rwp, 1rwv, 1bmq, 3rn5, 3rn2, 1rwk, 1rwn, 1rwo, 6bz9, 6mb2, 1ibc, 3j63, 6n1h, 1rww, 1rwx, 1sc1, 1sc3, 1sc4, 2fqq, 2h48, 2h4w, 2h4y, 2h51, 2h54, 2hbq, 2hbr, 2hby, 2hbz, 3d6f, 3d6h, 3d6m, 3e4c, 3ns7, 5fna, 5mmv, 5mtk, 2n00
EMDB maps: EMD-9064, EMD-8902, EMD-5830
Evidence: biological system reconstruction evidence based on inference from background scientific knowledge used in manual assertion (ECO:0005547)
References: PMID 28314590, PMID 29247998, PMID 20303873, PMID 29196474, PMID 26121197, PMID 24630722, PMID 19158676